# GDPD3, glycerophosphodiester phosphodiesterase domain containing 3 (Macaca mulatta)

Lipid-related gene in the LIPID MAPS Proteome Database (LMP014138). Gene ID 708824. UniProt F6SYN2.

Alternate names: glycerophosphodiester phosphodiesterase domain-containing protein 3;
Map Location: chromosome:20
GO function: glycerophosphodiester phosphodiesterase activity (IEA)
GO process: glycerol metabolic process (IEA); lipid metabolic process (IEA)
GO component: extracellular vesicular exosome (IEA)
Domains: Glycerophosphoryl diester phosphodiesterase; PLC-like phosphodiesterase, TIM beta/alpha-barrel domain